Complex: MRE11A-RAD50-NBN-TRF2 complex
Species: Homo sapiens
Database: CORUM
Description: Several experiments indicate that TRF2 is not involved in DSB repair. RAD50-MRE11-NBS1 complex functions at telomeres, possibly by modulating t-loop formation.
Functions: cell cycle checkpoint signaling; DNA binding; chromosome; chromosome organization
Cell line: HeLa cells
Purification: coimmunoprecipitation; mass spectrometry studies of complexes
Reference: PMID 10888888

Subunits (4):
- MRE11 (MRE11 double strand break repair nuclease): Double-strand break repair protein MRE11
- NBN (nibrin): Nibrin
- RAD50 (RAD50 double strand break repair protein): DNA repair protein RAD50
- TERF2 (telomeric repeat binding factor 2): Telomeric repeat-binding factor 2
